Text mining of the figure suggests these Homo sapiens genes: TRPC3, TRPA1, KCNQ2, TRPV1, ORAI1, ORAI2, TAM

Caption: Overview of Mrgprs Signaling Pathways. Mrgprs have been found to utilize Gαq/11, Gαi/o, Gαs, and Gβγ pathways. Activation of G proteins stimulates the intracellular signaling pathways and leads to the opening of transduction channels.
Paper: The signaling pathway and polymorphisms of Mrgprs. Haley R. Steele, et al. Neurosci Lett. ;744:135562-135562. PMC8785421, F1
Pathway figure: Signaling pathway and polymorphisms of Mrgprs
